GarR regulon
Bacillus clausii KSM-K16, RegPrecise 3

Biological process: Galactarate utilization
Effector: Galactarate
Regulator family: GntR/Others
Regulator locus tag: ABC3016
Regulog: GarR - Bacillales
Regulator type: Transcription factor
Size: 7 genes in 1 operons
Method: comparative genomics reconstruction; positions are relative to the first gene's start codon

Regulated operons:
- garR-kdgD-kgsD-garD2-tctC_Gar-tctB_Gar-tctA_Gar. Site: TGTGATATATCAGATTTCATA at -42 (score 6.3). Genes: garR (ABC3016): Predicted transcriptional regulator for galactarate utilization, GntR family; kdgD (ABC3015): 5-dehydro-4-deoxyglucarate dehydratase (EC 4.2.1.41); kgsD (ABC3014): Ketoglutarate semialdehyde dehydrogenase (EC 1.2.1.26) # in D-glucarate/D-galactarate catabolism; garD2 (ABC3013): D-galactarate dehydratase (EC 4.2.1.42), alternative enzyme; tctC_Gar (ABC3012): Tripartite tricarboxylate transporter family receptor, putative transporter for galactarate; tctB_Gar (ABC3011): Tripartite tricarboxylate transporter family small permease component, putative transporter for galactarate; tctA_Gar (ABC3010): Tripartite tricarboxylate transporter family large permease component, putative transporter for galactarate.
